Pathway: adenosylcobalamin biosynthesis
Organism: Thermobifida fusca (strain YX)

Class: Cofactor biosynthesis

Sub-pathway: cob(II)yrinate a,c-diamide from precorrin-2 (aerobic route)
Step 9 of 10: Hydrogenobyrinate a,c-diamide synthase, gene cobB (Tfu_0311), UniProt Q47T68, EC 6.3.5.9
  hydrogenobyrinate + 2 L-glutamine + 2 ATP + 2 H2O = hydrogenobyrinate a,c-diamide + 2 L-glutamate + 2 ADP + 2 phosphate + 2 H(+) [RHEA:12544]
  Cofactors: Mg(2+)
  Function: Catalyzes the ATP-dependent amidation of the two carboxylate groups at positions a and c of hydrogenobyrinate, using either L-glutamine or ammonia as the nitrogen source.
  Evidence for the pathway: by sequence model
